# ATP + D-Alanine + alpha-Glycosylated WTA <=> AMP + Diphosphate + G13180
KEGG reaction R12863

[Equation]
ATP + D-Alanine + alpha-Glycosylated WTA <=> AMP + Diphosphate + G13180

[Compounds]
* ATP (C00002, C10H16N5O13P3)
* Diphosphate (C00013, H4P2O7)
* AMP (C00020, C10H14N5O7P)
* D-Alanine (C00133, C3H7NO2)

[Pathways]
* Teichoic acid biosynthesis (map00552)

[Enzymes]
* D-alanine---poly(phosphoribitol) ligase (EC 6.1.1.13)

[Orthologs]
* D-alanine--poly(phosphoribitol) ligase subunit 1 (dltA, K03367)
* membrane protein involved in D-alanine export (dltB, K03739)
* D-alanine transfer protein (dltD, K03740)
* D-alanine--poly(phosphoribitol) ligase subunit 2 (dltC, K14188)
